dme-let-7-5p
Drosophila melanogaster, miRTarBase

Content: experimentally tested microRNA to target interactions; genes are those of the organism named

Repressed targets with strong evidence (1):
- ab (abrupt): Luciferase reporter assay (site CUAUACCAGUGCUUACCAUAUCUCA, ACAACUCAACCGAACUACCUCA); PMID 15943864
